Mutation-activated TRPC3 to mGluR1-TRPC3 signaling pathway
KEGG network element N00961, Homo sapiens
Type: Variant

## Definition
TRPC3* -> Ca2+

## Steps
1) TRPC3* leads to Ca2+ (Calcium cation).

## Variants
7222v1 (TRPC3*)  TRPC3 mutation

## Metabolites
Calcium cation (C00076)

## Genes
TRPC3; transient receptor potential cation channel subfamily C member 3 (GeneID 7222)

## Network maps
Spinocerebellar ataxia (nt06462)
Pathways of neurodegeneration (nt06466)

## Pathways
Spinocerebellar ataxia (hsa05017)

## Diseases
Spinocerebellar ataxia (SCA) (H00063)

## References
Hisatsune C et al. Ca(2+) signaling and spinocerebellar ataxia. Biochim Biophys Acta Mol Cell Res 1865:1733-1744 (2018) doi:10.1016/j.bbamcr.2018.05.009
Mark MD et al. Keeping Our Calcium in Balance to Maintain Our Balance. Biochem Biophys Res Commun 483:1040-1050 (2017) doi:10.1016/j.bbrc.2016.07.020
Becker EB et al. A point mutation in TRPC3 causes abnormal Purkinje cell development and cerebellar ataxia in moonwalker mice. Proc Natl Acad Sci U S A 106:6706-11 (2009) doi:10.1073/pnas.0810599106
